Reactions and enzymes of one metabolic pathway
- inositol-phosphate phosphatase (EC 3.1.3.25) [Homo sapiens IMPA1, IMPA2; Mus musculus Impa1, Impa2; Saccharomyces cerevisiae S288C INM1, INM2; Escherichia coli K-12 suhB; Arabidopsis thaliana HISN7, IMPL1, VTC4; Bacillus subtilis subsp. subtilis str. 168 suhB]; 4-phytase (EC 3.1.3.26); multiple inositol-polyphosphate phosphatase (EC 3.1.3.62) [Homo sapiens MINPP1; Mus musculus Minpp1]: myo-inositol hexakisphosphate + H2O = 1D-myo-inositol 1,2,3,5,6-pentakisphosphate + phosphate
   note: natural substrates
   ids: KEGG R03372; MetaCyc RXN-10940,RXN-7241; BRENDA BR11740,BS391762
- inositol-polyphosphate 5-phosphatase (EC 3.1.3.56) [Homo sapiens INPP5A, INPP5B, INPP5K, OCRL, INPP5J, INPP5D; Mus musculus Inpp5a, Inpp5b, Inpp5k, Ocrl, Inpp5j, Inpp5d; Arabidopsis thaliana IP5P1, IP5P2, IP5P12, IP5P13]; multiple inositol-polyphosphate phosphatase (EC 3.1.3.62) [Homo sapiens MINPP1; Mus musculus Minpp1]: 1D-myo-inositol 1,2,3,4,5-pentakisphosphate + H2O = 1D-myo-inositol 1,2,3,4-tetrakisphosphate + phosphate
   note: natural substrates
   ids: MetaCyc RXN-7301; BRENDA BS380873
- multiple inositol-polyphosphate phosphatase (EC 3.1.3.62) [Homo sapiens MINPP1; Mus musculus Minpp1]: D-myo-inositol (1,2,3,4) tetrakisphosphate + H2O = D-myo-inositol (1,2,3) trisphosphate + phosphate
   note: natural substrates
   ids: MetaCyc RXN-7302
- multiple inositol-polyphosphate phosphatase (EC 3.1.3.62) [Homo sapiens MINPP1; Mus musculus Minpp1]: D-myo-inositol (1,2,3,4) tetrakisphosphate + H2O = D-myo-inositol (2,3,4) trisphosphate + phosphate
   note: natural substrates
   ids: MetaCyc RXN-7303
- multiple inositol-polyphosphate phosphatase (EC 3.1.3.62) [Homo sapiens MINPP1; Mus musculus Minpp1]: D-myo-inositol (1,2,3) trisphosphate + H2O = D-myo-inositol (1,2) bisphosphate + phosphate
   note: natural substrates
   ids: MetaCyc RXN-7250
- multiple inositol-polyphosphate phosphatase (EC 3.1.3.62) [Homo sapiens MINPP1; Mus musculus Minpp1]: D-myo-inositol (2,3,4) trisphosphate + H2O = D-myo-inositol (2,4) bisphosphate + phosphate
   note: natural substrates
   ids: MetaCyc RXN-7304
- multiple inositol-polyphosphate phosphatase (EC 3.1.3.62) [Homo sapiens MINPP1; Mus musculus Minpp1]: D-myo-inositol (1,2) bisphosphate + H2O = 1D-myo-inositol 2-monophosphate + phosphate
   note: natural substrates
   ids: MetaCyc RXN-7246
- multiple inositol-polyphosphate phosphatase (EC 3.1.3.62) [Homo sapiens MINPP1; Mus musculus Minpp1]: D-myo-inositol (2,4) bisphosphate + H2O = 1D-myo-inositol 2-monophosphate + phosphate
   note: natural substrates
   ids: MetaCyc RXN-7305
Gene names in square brackets are Swiss-Prot proteins with that EC number.

Pathway: phytate degradation II (MetaCyc pathway; reactions matched in BKMS-react)